RHEA:86447: ubiquinone-10(in) = ubiquinone-10(out)

Left side:
- ubiquinone-10 [coenzyme Q10] (inside): CHEBI:46245; formula C59H90O4, charge 0; SMILES COC1=C(OC)C(=O)C(C/C=C(\C)CC/C=C(\C)CC/C=C(\C)CC/C=C(\C)CC/C=C(\C)CC/C=C(\C)CC/C=C(\C)CC/C=C(\C)CC/C=C(\C)CCC=C(C)C)=C(C)C1=O
Right side:
- ubiquinone-10 [coenzyme Q10] (outside): CHEBI:46245; formula C59H90O4, charge 0; SMILES COC1=C(OC)C(=O)C(C/C=C(\C)CC/C=C(\C)CC/C=C(\C)CC/C=C(\C)CC/C=C(\C)CC/C=C(\C)CC/C=C(\C)CC/C=C(\C)CC/C=C(\C)CCC=C(C)C)=C(C)C1=O
Reaction SMILES (left to right): COC1=C(OC)C(=O)C(C/C=C(\C)CC/C=C(\C)CC/C=C(\C)CC/C=C(\C)CC/C=C(\C)CC/C=C(\C)CC/C=C(\C)CC/C=C(\C)CC/C=C(\C)CCC=C(C)C)=C(C)C1=O>>COC1=C(OC)C(=O)C(C/C=C(\C)CC/C=C(\C)CC/C=C(\C)CC/C=C(\C)CC/C=C(\C)CC/C=C(\C)CC/C=C(\C)CC/C=C(\C)CC/C=C(\C)CCC=C(C)C)=C(C)C1=O
Status: approved, transport across a membrane, chemically balanced.

Enzymes curated in Swiss-Prot (2 proteins, 2 organisms):
- Homo sapiens (Human): STARD7, StAR-related lipid transfer protein 7, mitochondrial (Q9NQZ5; experimental; PMID:36658222)
- Mus musculus (Mouse): Stard7, StAR-related lipid transfer protein 7, mitochondrial (Q8R1R3; by similarity)

Literature: PMID:36658222
